Type: chemical
Organism: Homo sapiens

Targets:
[this chemical] down-regulates IGF1R by chemical inhibition. Other
[this chemical] down-regulates INSR by chemical inhibition. Other

Regulator: N-(2,6-difluorophenyl)-5-[3-[2-[5-ethyl-2-methoxy-4-[4-(4-methylsulfonyl-1-piperazinyl)-1-piperidinyl]anilino]-4-pyrimidinyl]-2-imidazo[1,2-a]pyridinyl]-2-methoxybenzamide
Identifier: CHEBI:91401